Organism: Pseudomonas aeruginosa UCBPP-PA14
EC: 1.2.1.8
Copies in the complex: 2

Function
Involved in the biosynthesis of the osmoprotectant glycine betaine. Catalyzes the reversible oxidation of betaine aldehyde to the corresponding acid.

Reactions catalysed
Succinic acid semialdehyde + NAD + Water => 2 Hydrogen Ion + NADH + Succinic acid

Enzyme or complex: NAD+-dependent succinate semialdehyde dehydrogenase (NAD/NADP-dependent betaine aldehyde dehydrogenase, betB, UniProt Q02DY9)